rhto: Monobactam biosynthesis
Organism: Rhodotorula toruloides
3 reactions and 3 genes.

reaction | equation | compartment | EC | gene rule | PMID
aspartate kinase | ATP + L-aspartate → 4-phospho-L-aspartate + ADP | cytoplasm | 2.7.2.4 | RHTO_08097 | -
aspartate-semialdehyde dehydrogenase | 4-phospho-L-aspartate + H+ + NADPH → L-aspartate 4-semialdehyde + NADP(+) + phosphate | cytoplasm | 1.2.1.11 | RHTO_06811 | -
sulfate adenylyltransferase | ATP + H+ + sulphate → 5'-adenylyl sulfate + diphosphate | cytoplasm | 2.7.7.4 | RHTO_04408 | -